Golga7 (MGI:MGI:1931029)
Organism: Mus musculus
Type: Gene Ontology causal activity model

Annotated activities:
- Golga7 acts causally upstream of or within Golgi to plasma membrane transport [sequence orthology: GO_REF:0000008]
Other statements:
- Golga7 (located in Golgi membrane) [sequence orthology: GO_REF:0000008]